S-adenosyl-L-methionine biosynthesis in Synechocystis sp. (strain ATCC 27184 / PCC 6803 / Kazusa)

Class: Amino-acid biosynthesis

Sub-pathway: S-adenosyl-L-methionine from L-methionine
Step 1 of 1: S-adenosylmethionine synthase, gene metK (sll0927), UniProt P72871, EC 2.5.1.6
  L-methionine + ATP + H2O = S-adenosyl-L-methionine + phosphate + diphosphate [RHEA:21080]
  Cofactors: Mg(2+), K(+)
  Location: Cytoplasm
  Evidence for the pathway: by sequence model
